Babam1 (MGI:MGI:1915501)
Organism: Mus musculus
Type: Gene Ontology causal activity model

Annotated activities:
- Babam1 acts causally upstream of or within hematopoietic stem cell proliferation [PMID 25636339]
- Babam1 has no recorded molecular function [GO_REF:0000015]